MNXR190042: reaction in the MetaNetX namespace

Reaction: nitrite + A + H2O = AH2 + nitrate
Not balanced or not checked.
Compounds:
- nitrite (MNXM107; chebi:16301), NO2, charge -1, SMILES O=N[O-]
- A (MNXM35; chebi:13193), H4*, charge 0, SMILES [H][*]([H])([H])[H]
- H2O (WATER; mnx:WATER), H2O, charge 0, SMILES [H]O[H]
- AH2 (MNXM1105763; chebi:17499), H4*, charge 0, SMILES [H][*]([H])([H])[H]
- nitrate (MNXM732398; chebi:17632), NO3, charge -1, SMILES O=[N+]([O-])[O-]

The same reaction in each source database:
- Rhea 21068: nitrite + A + H2O = nitrate + AH2
